# 3-phosphoshikimate 1-carboxyvinyltransferase (gene AROA, UniProt Q1JL87, HMDBP12886); also called 5-enolpyruvylshikimate-3-phosphate synthase, EPSP synthase, EPSPS

Organism: Streptococcus pyogenes MGAS9429
EC: 2.5.1.19
Specific function: Catalyzes the transfer of the enolpyruvyl moiety of phosphoenolpyruvate (PEP) to the 5-hydroxyl of shikimate-3-phosphate (S3P) to produce enolpyruvyl shikimate-3-phosphate and inorganic phosphate.
Domains: EPSP_synthase (PF00275)

## Pathways
Biosynthesis of amino acids (map01230); Biosynthesis of secondary metabolites (map01110); chorismate biosynthesis; Phenylalanine, tyrosine and tryptophan biosynthesis (map00400)

## Associated metabolites
D-Erythrose; Shikimate-3-phosphate

## Gene Ontology
Biological process: cellular amino acid biosynthetic process; aromatic amino acid family biosynthetic process; chorismate biosynthetic process
Cellular component: cytoplasm
Molecular function: 3-phosphoshikimate 1-carboxyvinyltransferase activity

## References
PMID 16636287